Candidate Homo sapiens genes, from OCR of the figure and alias matching: HGF, EGF, TNC, EGFR, CXCR4, CD44, STAT3, ZEB1

Caption: EMT-associated signaling molecules in glioma cell. Glioma-associated stromal molecules, including TNC, YKL-40, osteonectin, SDF-1, TGF-β1, HGF, EGF, PDGF, and IL-6, trigger the EMT via stimulating corresponding receptors in glioma cells. Cell surface molecules, including IL-6R, TGF-βR, CXCR4, c-MET, EGFR, and PDGF receptor, initiate the oncogenic signaling cascade when they are activated by their specific ligands. β4 integrins and α5β1 and αVβ6 integrins are also associated with transmitting the EMT-promoting signals. In addition, glioma cells express the mesenchymal stem cell-associated surface markers such as CD29, CD44, CD90, and CD105. Intracellular signaling networks, including ERK, MAPK, PI3K, Akt, SMADs, β-catenin, and the Ras pathway, are involved in the EMT. These signaling networks activate a series of EMT-promoting transcription factors such as Snail, Slug, ZEB1, and TWIST.Abbreviations: CXCR4, chemokine (C–X–C motif) receptor 4; EGF, epidermal growth factor; EMT, epithelial to mesenchymal transition; ERK, extracellular regulated kinase; HGF, hepatocyte growth factor; IL-6, interleukin-6; MAPK, mitogen-activated protein kinase; PDGF, platelet-derived growth factor; PI3K, phosphatidylionositol 3-kinase; TGF-β1, transforming growth factor β1; TNC, tenascin C; ZEB1, zinc finger E-box binding homeobox 1.
Paper: Targeting the epithelial to mesenchymal transition in glioblastoma: the emerging role of MET signaling. Jin-Ku Lee, et al. Onco Targets Ther. 2014;7:1933-1944. PMC4211615, Figure 1
Pathway figure: EMT-associated signaling molecules in glioma cell
